MNXR184621: reaction in the MetaNetX namespace

Reaction: UDP (MNXM1102128) + H(+) (MNXM1) + 3-C-gluc-tautomer-2-hydroxyflavanones (MNXM744177) = UDP-alpha-D-glucose (MNXM1364019) + Open-tautomer-2-hydroxyflavanones (MNXM744221)
Mass and charge balanced.
Compounds:
- UDP (MNXM1102128; chebi:58223), C9H11N2O12P2, charge -3, SMILES O=C1C=CN([C@@H]2O[C@H](COP(=O)([O-])OP(=O)([O-])[O-])[C@@H](O)[C@H]2O)C(=O)N1
- H(+) (MNXM1; mnx:PROTON), H, charge 1, SMILES [H+]
- 3-C-gluc-tautomer-2-hydroxyflavanones (MNXM744177; seedM:cpd36168), C21H15O10*6, charge -1, SMILES [*]C1=C([*])C([*])=C(C([O-])=C([*])C(=O)C2=C(O)C=C(O)C([C@@H]3O[C@H](CO)[C@@H](O)[C@H](O)[C@H]3O)=C2O)C([*])=C1[*]
- UDP-alpha-D-glucose (MNXM1364019; chebi:58885), C15H22N2O17P2, charge -2, SMILES O=C1C=CN([C@@H]2O[C@H](COP(=O)([O-])OP(=O)([O-])O[C@H]3O[C@H](CO)[C@@H](O)[C@H](O)[C@H]3O)[C@@H](O)[C@H]2O)C(=O)N1
- Open-tautomer-2-hydroxyflavanones (MNXM744221; seedM:cpd36385), C15H5O5*6, charge -1, SMILES [*]C1=C([*])C([*])=C(C([O-])=C([*])C(=O)C2=C(O)C=C(O)C=C2O)C([*])=C1[*]

The same reaction in each source database:
- ModelSEED rxn42457: UDP-glucose + Open-tautomer-2-hydroxyflavanones = UDP + 3-C-gluc-tautomer-2-hydroxyflavanones
